MNXR95716: Aldehyde dehydrogenase 2 methylbutanol NAD

Reaction: NADH (MNXM10) + H(+) (MNXM1) + 2-methylbutanal (MNXM2604) = 2-methylbutan-1-ol (MNXM5476) + NAD(+) (MNXM8)
Mass and charge balanced.
Compounds:
- NADH (MNXM10; chebi:57945), C21H27N7O14P2, charge -2, SMILES NC(=O)C1=CN([C@@H]2O[C@H](COP(=O)([O-])OP(=O)([O-])OC[C@H]3O[C@@H](N4C=NC5=C4N=CN=C5N)[C@H](O)[C@@H]3O)[C@@H](O)[C@H]2O)C=CC1
- H(+) (MNXM1; mnx:PROTON), H, charge 1, SMILES [H+]
- 2-methylbutanal (MNXM2604; chebi:16182), C5H10O, charge 0, SMILES CCC(C)C=O
- 2-methylbutan-1-ol (MNXM5476; chebi:48945), C5H12O, charge 0, SMILES CCC(C)CO
- NAD(+) (MNXM8; chebi:57540), C21H26N7O14P2, charge -1, SMILES NC(=O)C1=CC=C[N+]([C@@H]2O[C@H](COP(=O)([O-])OP(=O)([O-])OC[C@H]3O[C@@H](N4C=NC5=C4N=CN=C5N)[C@H](O)[C@@H]3O)[C@@H](O)[C@H]2O)=C1
EC numbers: 1.1.1.1 (alcohol dehydrogenase); 1.1.1.2 (alcohol dehydrogenase (NADP(+)))

The same reaction in each source database:
- BiGG ALCD22xi (Aldehyde dehydrogenase 2 methylbutanol NAD): Nicotinamide adenine dinucleotide + 2 methyl 1 butanol C5H12O = H+ + Nicotinamide adenine dinucleotide - reduced + 2 methylbutyraldehyde C5H10O
- BiGG ALCD22xim (Aldehyde dehydrogenase 2 methylbutanol NAD mitochondrial): 2 methyl 1 butanol C5H12O + Nicotinamide adenine dinucleotide = 2 methylbutyraldehyde C5H10O + H+ + Nicotinamide adenine dinucleotide - reduced
- MetaCyc RXN-7694: 2-methylbutanol + NAD+ <= H+ + 2-methylbutanal + NADH
- SABIO-RK 10153: NADH + H+ + 2-Methylbutanal = NAD+ + 2-Methylbutanol
- ModelSEED rxn13222 (aldehyde dehydrogenase (2-methylbutanol, NAD); ALCD22xi): NADH + H+ + 2-Methylbutanal = NAD + 2-methyl-1-butanol
- ModelSEED rxn24383 (RXN-7694.c): NAD + 2-methyl-n-butanol = NADH + H+ + 2-Methylbutanal
- ModelSEED rxn24384 (RXN-7694.m): NAD + 2-methyl-n-butanol = NADH + H+ + 2-Methylbutanal
- ModelSEED rxn28353 (RXN-7694.d): NADH + H+ + 2-Methylbutanal = NAD + 2-methyl-n-butanol
- ModelSEED rxn38426 (RXN-7694.e): NADH + H+ + 2-Methylbutanal = NAD + 2-methyl-n-butanol
- ModelSEED rxn38427 (RXN-7694.n): NADH + H+ + 2-Methylbutanal = NAD + 2-methyl-n-butanol
- ModelSEED rxn39071 (aldehyde dehydrogenase (2-methylbutanol, NAD), mitochondrial; ALCD22xim; aldehyde dehydrogenase (2-methylbutanol, NAD)): NADH + H+ + 2-Methylbutanal = NAD + 2-methyl-1-butanol
